Curated chemical-gene interactions, Comparative Toxicogenomics Database (part 22 of 28)
Organism: Homo sapiens

- 2-bromopalmitate inhibits the reaction [[the compound Chloride results in increased abundance of the compound] which results in increased palmitoylation of TMEM184C protein] (PMID 38195004)
- [the compound Chloride results in increased abundance of the compound] which results in increased palmitoylation of TMEM184C protein (PMID 38195004)
- [the compound Chloride results in increased abundance of the compound] which results in increased expression of TMEM186 mRNA (PMID 35301059)
- [the compound Chloride results in increased abundance of the compound] which results in increased expression of TMEM203 mRNA (PMID 35301059)
- [the compound Chloride results in increased abundance of the compound] which results in increased expression of TMEM205 mRNA (PMID 35301059)
- [the compound Chloride results in increased abundance of the compound] which results in decreased expression of TMEM209 mRNA (PMID 35301059)
- 2-bromopalmitate inhibits the reaction [[the compound Chloride results in increased abundance of the compound] which results in increased palmitoylation of TMEM214 protein] (PMID 38195004)
- [the compound Chloride results in increased abundance of the compound] which results in decreased expression of TMEM214 mRNA (PMID 35301059)
- [the compound Chloride results in increased abundance of the compound] which results in increased palmitoylation of TMEM214 protein (PMID 38195004)
- [the compound Chloride results in increased abundance of the compound] which results in decreased expression of TMEM229A mRNA (PMID 35301059)
- [the compound Chloride results in increased abundance of the compound] which results in decreased expression of TMEM235 mRNA (PMID 35301059)
- [the compound Chloride results in increased abundance of the compound] which results in increased expression of TMEM242 mRNA (PMID 35301059)
- [the compound Chloride results in increased abundance of the compound] which results in increased expression of TMEM258 mRNA (PMID 35301059)
- [the compound Chloride results in increased abundance of the compound] which results in decreased expression of TMEM265 mRNA (PMID 35301059)
- [the compound Chloride results in increased abundance of the compound] which results in decreased expression of TMEM30CP mRNA (PMID 35301059)
- [the compound Chloride results in increased abundance of the compound] which results in decreased expression of TMEM31 mRNA (PMID 35301059)
- [the compound Chloride results in increased abundance of the compound] which results in increased expression of TMEM33 mRNA (PMID 35301059)
- [the compound Chloride results in increased abundance of the compound] which results in decreased expression of TMEM35B mRNA (PMID 35301059)
- 2-bromopalmitate inhibits the reaction [[the compound Chloride results in increased abundance of the compound] which results in increased palmitoylation of TMEM44 protein] (PMID 38195004)
- [the compound Chloride results in increased abundance of the compound] which results in increased palmitoylation of TMEM44 protein (PMID 38195004)
- [the compound Chloride results in increased abundance of the compound] which results in decreased expression of TMEM63B mRNA (PMID 35301059)
- [the compound Chloride results in increased abundance of the compound] which results in increased expression of TMEM64 mRNA (PMID 35301059)
- [the compound Chloride results in increased abundance of the compound] which results in increased expression of TMEM67 mRNA (PMID 35301059)
- 2-bromopalmitate inhibits the reaction [[the compound Chloride results in increased abundance of the compound] which results in increased palmitoylation of TMEM87A protein] (PMID 38195004)
- [the compound Chloride results in increased abundance of the compound] which results in increased palmitoylation of TMEM87A protein (PMID 38195004)
- [the compound Chloride results in increased abundance of the compound] which results in increased expression of TMEM9 mRNA (PMID 35301059)
- [the compound Chloride results in increased abundance of the compound] which results in increased expression of TMSB4Y mRNA (PMID 35301059)
- [the compound Chloride results in increased abundance of the compound] which results in increased expression of TMTC3 mRNA (PMID 35301059)
- [the compound Chloride results in increased abundance of the compound] which results in increased expression of TMX3 mRNA (PMID 35301059)
- 4-(2-phenyl-5,7-bis(trifluoromethyl)pyrazolo(1,5-a)pyrimidin-3-yl)phenol inhibits the reaction [[the compound Chloride results in increased abundance of the compound] which results in increased expression of TNF mRNA] (PMID 30478740)
- [the compound analog co-treated with Selenium analog co-treated with zinc sulfide analog] results in increased expression of TNF mRNA (PMID 21481475)
- [the compound Chloride results in increased abundance of the compound] promotes the reaction [Palmitic Acid results in increased expression of TNF mRNA] (PMID 39296152)
- [the compound Chloride results in increased abundance of the compound] which results in increased expression of TNF mRNA (PMID 30478740, 32917723, 34510229)
- [the compound Chloride results in increased abundance of the compound] which results in increased secretion of TNF protein (PMID 34510229)
- [the compound co-treated with 2,2',4,4'-tetrabromodiphenyl ether] results in increased expression of TNF mRNA (PMID 37357614)
- the compound promotes the reaction [Lipopolysaccharides results in increased expression of TNF mRNA] (PMID 27496894)
- the compound promotes the reaction [Lipopolysaccharides results in increased secretion of TNF protein] (PMID 27496894)
- the compound results in increased expression of and results in increased secretion of TNF protein (PMID 29028684)
- GSK872 affects the reaction [[the compound co-treated with 2,2',4,4'-tetrabromodiphenyl ether] results in increased expression of TNF mRNA] (PMID 37357614)
- GSK872 affects the reaction [the compound results in increased expression of TNF mRNA] (PMID 37357614)
- MitoTEMPO inhibits the reaction [[the compound Chloride results in increased abundance of the compound] which results in increased expression of TNF mRNA] (PMID 32917723)
- SB 203580 inhibits the reaction [[the compound Chloride results in increased abundance of the compound] which results in increased expression of TNF mRNA] (PMID 30478740)
- Selenium inhibits the reaction [the compound results in increased expression of and results in increased secretion of TNF protein] (PMID 29028684)
- TNF protein affects the susceptibility to the compound (PMID 31057027)
- [TNF protein affects the susceptibility to the compound] which affects the expression of VWF mRNA (PMID 31057027)
- [TNF protein affects the susceptibility to the compound] which affects the expression of VWF protein (PMID 31057027)
- TNF protein results in increased uptake of the compound (PMID 22345571)
- TNF results in increased susceptibility to the compound (PMID 12189181)
- [the compound Chloride results in increased abundance of the compound] which results in increased ubiquitination of TNFAIP3 protein (PMID 33040242)
- [the compound Chloride results in increased abundance of the compound] which affects the expression of TNFAIP8 mRNA (PMID 36602393)
- [the compound Chloride results in increased abundance of the compound] which results in increased expression of TNFRSF10D mRNA (PMID 35301059)
- [the compound Chloride results in increased abundance of the compound] which results in decreased expression of TNFRSF11A mRNA (PMID 35301059)
- [the compound analog co-treated with Selenium analog co-treated with zinc sulfide analog] results in increased expression of TNFRSF1A mRNA (PMID 21481475)
- [sulforaphane co-treated with the compound] results in increased expression of TNFRSF1A mRNA (PMID 31035011)
- [the compound Chloride results in increased abundance of the compound] which results in decreased expression of TNFSF10 mRNA (PMID 35301059)
- [sulforaphane co-treated with the compound] results in increased expression of TNFSF10 mRNA (PMID 31035011)
- [the compound Chloride results in increased abundance of the compound] which results in decreased expression of TNFSF15 mRNA (PMID 35301059)
- [the compound Chloride results in increased abundance of the compound] which results in decreased expression of TNFSF8 mRNA (PMID 35301059)
- [the compound Chloride results in increased abundance of the compound] which results in increased expression of TNFSF9 mRNA (PMID 31738976)
- 2-bromopalmitate inhibits the reaction [[the compound Chloride results in increased abundance of the compound] which results in increased palmitoylation of TNKS1BP1 protein] (PMID 38195004)
- [the compound Chloride results in increased abundance of the compound] which results in increased palmitoylation of TNKS1BP1 protein (PMID 38195004)
- [the compound Chloride results in increased abundance of the compound] which results in increased expression of TNPO3 mRNA (PMID 35301059)
- [the compound Chloride results in increased abundance of the compound] which results in decreased expression of TNRC6A mRNA (PMID 35301059)
- [the compound Chloride results in increased abundance of the compound] which results in decreased expression of TNS3 mRNA (PMID 35301059)
- [the compound Chloride results in increased abundance of the compound] which results in increased expression of TOMM20 mRNA (PMID 35301059)
- [the compound Chloride results in increased abundance of the compound] which results in increased expression of TOMM40 protein (PMID 33040242)
- [the compound Chloride results in increased abundance of the compound] which results in increased expression of TOMM70 mRNA (PMID 35301059)
- [the compound Chloride results in increased abundance of the compound] which results in increased expression of TOP2A mRNA (PMID 35301059)
- [the compound Chloride results in increased abundance of the compound] which affects the folding of TP53 protein (PMID 35504338)
- [the compound Chloride results in increased abundance of the compound] which results in decreased expression of TP53 mRNA (PMID 35301059)
- [the compound Chloride results in increased abundance of the compound] which results in decreased expression of TP53 protein (PMID 33040242)
- [the compound Chloride results in increased abundance of the compound] which results in increased ubiquitination of TP53 protein (PMID 33040242)
- the compound inhibits the reaction [Dactinomycin results in increased expression of and results in increased activity of TP53 protein] (PMID 10531375)
- the compound inhibits the reaction [Hydrogen Peroxide results in increased expression of and results in increased activity of TP53 protein] (PMID 10531375)
- the compound inhibits the reaction [Methyl Methanesulfonate results in increased expression of and results in increased activity of TP53 protein] (PMID 10531375)
- the compound results in decreased folding of and results in decreased activity of TP53 protein (PMID 10531375)
- the compound results in increased expression of and results in increased phosphorylation of TP53 protein (PMID 17174997, 26912277)
- TP53 protein affects the susceptibility to the compound (PMID 17174997)
- [the compound Chloride results in increased abundance of the compound] which results in decreased expression of TP53BP2 mRNA (PMID 35301059)
- [the compound Chloride results in increased abundance of the compound] which results in decreased expression of TP53I11 mRNA (PMID 35301059)
- [the compound Chloride results in increased abundance of the compound] which results in decreased expression of TP53INP2 mRNA (PMID 35301059)
- [the compound Chloride results in increased abundance of the compound] which results in increased expression of TPI1 mRNA (PMID 35301059)
- 2-bromopalmitate inhibits the reaction [[the compound Chloride results in increased abundance of the compound] which results in increased palmitoylation of TPP1 protein] (PMID 38195004)
- [the compound Chloride results in increased abundance of the compound] which results in decreased expression of TPP1 mRNA (PMID 35301059)
- [the compound Chloride results in increased abundance of the compound] which results in increased palmitoylation of TPP1 protein (PMID 38195004)
- 2-bromopalmitate inhibits the reaction [[the compound Chloride results in increased abundance of the compound] which results in increased palmitoylation of TPP2 protein] (PMID 38195004)
- [the compound Chloride results in increased abundance of the compound] which results in increased palmitoylation of TPP2 protein (PMID 38195004)
- [the compound Chloride results in increased abundance of the compound] which results in increased expression of TPRA1 mRNA (PMID 35301059)
- [the compound Chloride results in increased abundance of the compound] which results in increased expression of TPRKB mRNA (PMID 35301059)
- [the compound Chloride results in increased abundance of the compound] which results in decreased expression of TRAF3IP3 mRNA (PMID 35301059)
- [the compound Chloride results in increased abundance of the compound] which results in decreased expression of TRAF7 mRNA (PMID 35301059)
- [the compound Chloride results in increased abundance of the compound] which results in decreased expression of TRAIP mRNA (PMID 35301059)
- [the compound Chloride results in increased abundance of the compound] which results in increased expression of TRAK2 mRNA (PMID 35301059)
- [the compound Chloride results in increased abundance of the compound] which results in increased expression of TRANK1 mRNA (PMID 35301059)
- [the compound Chloride results in increased abundance of the compound] which results in increased expression of TRAP1 mRNA (PMID 35301059)
- [the compound Chloride results in increased abundance of the compound] which results in decreased expression of TRAPPC1 mRNA (PMID 35301059)
- [the compound Chloride results in increased abundance of the compound] which results in increased expression of TRAPPC2L mRNA (PMID 35301059)
- [the compound Chloride results in increased abundance of the compound] which results in increased expression of TRAPPC3 mRNA (PMID 35301059)
- [the compound Chloride results in increased abundance of the compound] which results in increased expression of TRAPPC4 mRNA (PMID 35301059)
- [the compound Chloride results in increased abundance of the compound] which results in increased expression of TRAPPC5 mRNA (PMID 35301059)
- [the compound Chloride results in increased abundance of the compound] which results in increased expression of TRAPPC8 mRNA (PMID 35301059)
- [the compound analog co-treated with Selenium analog co-treated with zinc sulfide analog] results in increased expression of TREM1 mRNA (PMID 21481475)
- [the compound Chloride results in increased abundance of the compound] which results in decreased expression of TRERF1 mRNA (PMID 35301059)
- [the compound Chloride results in increased abundance of the compound] which results in decreased expression of TRH mRNA (PMID 35301059)
- [the compound Chloride results in increased abundance of the compound] which results in increased expression of TRIB3 mRNA (PMID 31738976)
- [the compound Chloride results in increased abundance of the compound] which results in increased expression of TRIM16 mRNA (PMID 35301059)
- [the compound Chloride results in increased abundance of the compound] which results in increased expression of TRIM16L mRNA (PMID 29741670)
- [the compound Chloride results in increased abundance of the compound] which results in decreased expression of TRIM24 mRNA (PMID 35301059)
- 2-bromopalmitate inhibits the reaction [[the compound Chloride results in increased abundance of the compound] which results in increased palmitoylation of TRIM25 protein] (PMID 38195004)
- [the compound Chloride results in increased abundance of the compound] which results in increased palmitoylation of TRIM25 protein (PMID 38195004)
- [the compound Chloride results in increased abundance of the compound] which results in decreased expression of TRIM64C mRNA (PMID 35301059)
- [the compound Chloride results in increased abundance of the compound] which results in decreased expression of TRIM67-AS1 mRNA (PMID 35301059)
- [the compound Chloride results in increased abundance of the compound] which results in increased expression of TRIM75 mRNA (PMID 36602393)
- [the compound Chloride results in increased abundance of the compound] which results in decreased expression of TRIOBP mRNA (PMID 35301059)
- 2-bromopalmitate inhibits the reaction [[the compound Chloride results in increased abundance of the compound] which results in increased palmitoylation of TRIP6 protein] (PMID 38195004)
- [the compound Chloride results in increased abundance of the compound] which results in increased palmitoylation of TRIP6 protein (PMID 38195004)
- [the compound Chloride results in increased abundance of the compound] which results in increased expression of TRIR mRNA (PMID 35301059)
- [the compound Chloride results in increased abundance of the compound] which results in increased expression of TRMT10C mRNA (PMID 35301059)
- [the compound Chloride results in increased abundance of the compound] which results in increased expression of TRMT112 mRNA (PMID 35301059)
- [the compound Chloride results in increased abundance of the compound] which results in increased expression of TRMT1L mRNA (PMID 35301059)
- [the compound Chloride results in increased abundance of the compound] which results in increased expression of TRNP1 mRNA (PMID 35301059)
- [the compound Chloride results in increased abundance of the compound] which results in decreased expression of TRO mRNA (PMID 35301059)
- [the compound Chloride results in increased abundance of the compound] which results in increased expression of TRPA1 mRNA (PMID 35301059)
- [the compound Chloride results in increased abundance of the compound] which results in decreased expression of TRPM1 mRNA (PMID 35301059)
- the compound results in increased expression of and results in increased activity of TRPM7 protein (PMID 32080757)
- TRPM7 protein affects the uptake of the compound (PMID 32080757)
- [the compound Chloride results in increased abundance of the compound] which results in decreased expression of TRPV2 mRNA (PMID 35301059)
- TRPV5 protein results in increased import of the compound (PMID 23968883)
- 2-aminoethoxydiphenyl borate inhibits the reaction [TRPV6 protein results in increased import of the compound] (PMID 23968883)
- the compound inhibits the reaction [TRPV6 protein results in increased uptake of Calcium] (PMID 21146870)
- TRPV6 protein results in increased import of the compound (PMID 23968883)
- TRPV6 protein results in increased uptake of the compound (PMID 21146870)
- [the compound Chloride results in increased abundance of the compound] which results in decreased expression of TSC22D2 mRNA (PMID 35301059)
- [the compound Chloride results in increased abundance of the compound] which results in increased expression of TSFM mRNA (PMID 35301059)
- [the compound Chloride results in increased abundance of the compound] which results in decreased expression of TSHZ3 mRNA (PMID 35301059)
- [the compound Chloride results in increased abundance of the compound] which results in increased expression of TSNAX mRNA (PMID 35301059)
- [the compound Chloride results in increased abundance of the compound] which results in increased expression of TSPAN15 mRNA (PMID 35301059)
- [the compound Chloride results in increased abundance of the compound] which results in decreased expression of TSPAN18 mRNA (PMID 35301059)
- [the compound Chloride results in increased abundance of the compound] which results in increased expression of TSPAN31 mRNA (PMID 35301059)
- 2-bromopalmitate inhibits the reaction [[the compound Chloride results in increased abundance of the compound] which results in increased palmitoylation of TSPAN4 protein] (PMID 38195004)
- [the compound Chloride results in increased abundance of the compound] which results in increased palmitoylation of TSPAN4 protein (PMID 38195004)
- [the compound Chloride results in increased abundance of the compound] which results in increased expression of TSPAN7 mRNA (PMID 35301059)
- 2-bromopalmitate inhibits the reaction [[the compound Chloride results in increased abundance of the compound] which results in increased palmitoylation of TSPAN9 protein] (PMID 38195004)
- [the compound Chloride results in increased abundance of the compound] which results in increased palmitoylation of TSPAN9 protein (PMID 38195004)
- [the compound Chloride results in increased abundance of the compound] which results in increased expression of TSPO mRNA (PMID 35301059)
- [the compound Chloride results in increased abundance of the compound] which results in increased expression of TSPYL1 mRNA (PMID 35301059)
- [the compound Chloride results in increased abundance of the compound] which results in increased expression of TSR2 mRNA (PMID 35301059)
- [the compound Chloride results in increased abundance of the compound] which results in increased expression of TTC27 mRNA (PMID 35301059)
- [the compound Chloride results in increased abundance of the compound] which results in decreased expression of TTC28 mRNA (PMID 35301059)
- [the compound Chloride results in increased abundance of the compound] which results in increased expression of TTC33 mRNA (PMID 35301059)
- [the compound Chloride results in increased abundance of the compound] which results in increased expression of TTC39B mRNA (PMID 35301059)
- [the compound Chloride results in increased abundance of the compound] which results in decreased expression of TTI1 mRNA (PMID 35301059)
- [the compound Chloride results in increased abundance of the compound] which results in decreased expression of TTLL5 mRNA (PMID 35301059)
- 2-bromopalmitate inhibits the reaction [[the compound Chloride results in increased abundance of the compound] which results in increased palmitoylation of TTR protein] (PMID 38195004)
- [the compound Chloride results in increased abundance of the compound] which results in increased palmitoylation of TTR protein (PMID 38195004)
- TTR protein binds to the compound (PMID 23896426)
- 2-bromopalmitate inhibits the reaction [[the compound Chloride results in increased abundance of the compound] which results in increased palmitoylation of TTYH3 protein] (PMID 38195004)
- [the compound Chloride results in increased abundance of the compound] which results in increased palmitoylation of TTYH3 protein (PMID 38195004)
- 2-bromopalmitate inhibits the reaction [[the compound Chloride results in increased abundance of the compound] which results in increased palmitoylation of TUBA1A protein] (PMID 38195004)
- [the compound Chloride results in increased abundance of the compound] which results in increased palmitoylation of TUBA1A protein (PMID 38195004)
- [the compound Chloride results in increased abundance of the compound] which results in increased expression of TUBB2B mRNA (PMID 35301059)
- 2-bromopalmitate inhibits the reaction [[the compound Chloride results in increased abundance of the compound] which results in increased palmitoylation of TUBB3 protein] (PMID 38195004)
- [the compound Chloride results in increased abundance of the compound] which results in increased expression of TUBB3 mRNA (PMID 35301059)
- [the compound Chloride results in increased abundance of the compound] which results in increased palmitoylation of TUBB3 protein (PMID 38195004)
- 2-bromopalmitate inhibits the reaction [[the compound Chloride results in increased abundance of the compound] which results in increased palmitoylation of TUBB6 protein] (PMID 38195004)
- [the compound Chloride results in increased abundance of the compound] which results in increased palmitoylation of TUBB6 protein (PMID 38195004)
- [the compound Chloride results in increased abundance of the compound] which results in increased expression of TUBB8 mRNA (PMID 35301059)
- [the compound Chloride results in increased abundance of the compound] which results in decreased expression of TULP1 mRNA (PMID 35301059)
- [the compound Chloride results in increased abundance of the compound] which results in decreased expression of TULP3 mRNA (PMID 35301059)
- [the compound Chloride results in increased abundance of the compound] which results in increased expression of TUNAR mRNA (PMID 37325564)
- [the compound Chloride results in increased abundance of the compound] which results in increased expression of TVP23B mRNA (PMID 35301059)
- [the compound Chloride results in increased abundance of the compound] which results in increased expression of TVP23C mRNA (PMID 35301059)
- [the compound Chloride results in increased abundance of the compound] which results in increased expression of TXN2 mRNA (PMID 35301059)
- [the compound Chloride results in increased abundance of the compound] which results in increased expression of TXNDC5 mRNA (PMID 35301059)
- 7-methyl-5-(1-((3-(trifluoromethyl)phenyl)acetyl)-2,3-dihydro-1H-indol-5-yl)-7H-pyrrolo(2,3-d)pyrimidin-4-amine inhibits the reaction [[the compound Chloride results in increased abundance of the compound] which results in increased expression of TXNIP mRNA] (PMID 37300869)
- 7-methyl-5-(1-((3-(trifluoromethyl)phenyl)acetyl)-2,3-dihydro-1H-indol-5-yl)-7H-pyrrolo(2,3-d)pyrimidin-4-amine inhibits the reaction [[the compound Chloride results in increased abundance of the compound] which results in increased expression of TXNIP protein] (PMID 37300869)
- Acetylcysteine inhibits the reaction [[the compound Chloride results in increased abundance of the compound] which results in increased expression of TXNIP mRNA] (PMID 37300869)
- Acetylcysteine inhibits the reaction [[the compound Chloride results in increased abundance of the compound] which results in increased expression of TXNIP protein] (PMID 37300869)
- [the compound Chloride results in increased abundance of the compound] which results in decreased expression of TXNIP mRNA (PMID 31738976)
- [the compound Chloride results in increased abundance of the compound] which results in increased expression of TXNIP mRNA (PMID 35301059, 37300869)
- [the compound Chloride results in increased abundance of the compound] which results in increased expression of TXNIP protein (PMID 37300869)
- [the compound Chloride results in increased abundance of the compound] which results in increased expression of TXNRD1 mRNA (PMID 29741670, 35301059, 37325564)
- [the compound Chloride results in increased abundance of the compound] which results in increased expression of TXNRD1 protein (PMID 30478740, 37325564)
- SB 203580 inhibits the reaction [[the compound Chloride results in increased abundance of the compound] which results in increased expression of TXNRD1 protein] (PMID 30478740)
- [the compound Chloride results in increased abundance of the compound] which results in increased expression of UAP1 mRNA (PMID 35301059)
- [the compound Chloride results in increased abundance of the compound] which results in increased expression of UBA1 mRNA (PMID 35301059)
- [the compound Chloride results in increased abundance of the compound] which results in decreased expression of UBALD1 mRNA (PMID 35301059)
- [the compound Chloride results in increased abundance of the compound] which results in decreased expression of UBALD2 mRNA (PMID 35301059)
- [the compound Chloride results in increased abundance of the compound] which results in decreased expression of UBAP2 mRNA (PMID 35301059)
- 2-bromopalmitate inhibits the reaction [[the compound Chloride results in increased abundance of the compound] which results in increased palmitoylation of UBAP2L protein] (PMID 38195004)
- [the compound Chloride results in increased abundance of the compound] which results in decreased expression of UBAP2L mRNA (PMID 35301059)
- [the compound Chloride results in increased abundance of the compound] which results in increased palmitoylation of UBAP2L protein (PMID 38195004)
- 2-bromopalmitate inhibits the reaction [[the compound Chloride results in increased abundance of the compound] which results in increased palmitoylation of UBC protein] (PMID 38195004)
- [the compound Chloride results in increased abundance of the compound] which results in increased palmitoylation of UBC protein (PMID 38195004)
- [the compound Chloride results in increased abundance of the compound] which results in increased expression of UBE2D3 mRNA (PMID 35301059)
- [the compound Chloride results in increased abundance of the compound] which results in decreased expression of UBE2D4 mRNA (PMID 35301059)
- [the compound Chloride results in increased abundance of the compound] which results in increased expression of UBE2H mRNA (PMID 35301059)
- [the compound Chloride results in increased abundance of the compound] which results in increased expression of UBE2J2 mRNA (PMID 35301059)
- 2-bromopalmitate inhibits the reaction [[the compound Chloride results in increased abundance of the compound] which results in increased palmitoylation of UBE2L3 protein] (PMID 38195004)
- [the compound Chloride results in increased abundance of the compound] which results in increased palmitoylation of UBE2L3 protein (PMID 38195004)
- [the compound Chloride results in increased abundance of the compound] which results in increased expression of UBE2Q2 mRNA (PMID 35301059)
- 2-bromopalmitate inhibits the reaction [[the compound Chloride results in increased abundance of the compound] which results in increased palmitoylation of UBE2R2 protein] (PMID 38195004)
- [the compound Chloride results in increased abundance of the compound] which results in increased palmitoylation of UBE2R2 protein (PMID 38195004)
- [the compound Chloride results in increased abundance of the compound] which results in decreased expression of UBE2V1 mRNA (PMID 35301059)

Compound: Cadmium (MeSH D002104)
